Complex: High-throughput cluster 386
Organism: Saccharomyces cerevisiae S288C
Source: YHTP2008, clusters from affinity purification and mass spectrometry

Subunits:
- CDC47
- ERG26